a 1,2-diacylglycerol + a 1,2-diacyl-sn-glycero-3-phosphocholine = a triacylglycerol + a 1-acyl-sn-glycero-3-phosphocholine
Rhea reaction RHEA:77743

Left side:
- a 1,2-diacylglycerol [1,2-diglyceride]: CHEBI:49172; formula C5H6O5R2, charge 0; SMILES [1*]C(=O)OCC(CO)OC([2*])=O
- a 1,2-diacyl-sn-glycero-3-phosphocholine [1,2-diacyl-sn-glycero-3-phosphocholine]: CHEBI:57643; formula C10H18NO8PR2, charge 0; SMILES [1*]C(=O)OC[C@H](COP(=O)([O-])OCC[N+](C)(C)C)OC([2*])=O
Right side:
- a triacylglycerol [triglyceride]: CHEBI:17855; formula C6H5O6R3, charge 0; SMILES [1*]C(=O)OCC(COC([3*])=O)OC([2*])=O
- a 1-acyl-sn-glycero-3-phosphocholine [1-O-acyl-sn-glycero-3-phosphocholine]: CHEBI:58168; formula C9H19NO7PR, charge 0; SMILES [1*]C(=O)OC[C@@H](O)COP(=O)([O-])OCC[N+](C)(C)C
Reaction SMILES (left to right): [1*]C(=O)OCC(CO)OC([2*])=O.[1*]C(=O)OC[C@]([H])(COP(=O)([O-])OCC[N+](C)(C)C)OC([2*])=O>>[1*]C(=O)OCC(COC([3*])=O)OC([2*])=O.[1*]C(=O)OC[C@@H](O)COP(=O)([O-])OCC[N+](C)(C)C
Status: approved, chemically balanced.
Specific form of: a glycerophospholipid + a 1,2-diacylglycerol = a 1-acyl-sn-glycero-3-phospholipid + a triacylglycerol (RHEA:77739)
General form of 1 reaction(s):
- a 1,2-diacyl-sn-glycerol + a 1,2-diacyl-sn-glycero-3-phosphocholine = a triacyl-sn-glycerol + a 1-acyl-sn-glycero-3-phosphocholine (RHEA:32843)

Enzymes curated in Swiss-Prot (4 proteins, 4 organisms):
- Homo sapiens (Human): TMEM68, DGAT1/2-independent enzyme synthesizing storage lipids (Q96MH6; physiological direction left-to-right; experimental; PMID:37648867)
- Bos taurus (Bovine): TMEM68, DGAT1/2-independent enzyme synthesizing storage lipids (Q0VCR6; physiological direction left-to-right; by similarity)
- Gallus gallus (Chicken): TMEM68, DGAT1/2-independent enzyme synthesizing storage lipids (Q5ZJD8; physiological direction left-to-right; by similarity)
- Mus musculus (Mouse): Tmem68, DGAT1/2-independent enzyme synthesizing storage lipids (Q9D850; physiological direction left-to-right; by similarity)

Literature: PMID:10829075, PMID:37648867
